MNXR183469: reaction in the MetaNetX namespace

Reaction: nicotinamide (MNXM216) + Protein lysine (MNXM729237) + 2''-O-acetyl-ADP-D-ribose (MNXM732228) = Histone N6-acetyl-L-lysine (MNXM4614) + NAD(+) (MNXM8) + H2O (WATER)
Mass and charge balanced.

The same reaction in each source database:
- ModelSEED rxn40382: H2O + NAD + Acetylhistone = Nicotinamide + Protein lysine + O-Acetyl-ADP-ribose
